Amino sugar and nucleotide sugar metabolism in Streptomyces albus J1074
Subsystem of Salb-GEM, a genome-scale metabolic model of Streptomyces albus J1074. It holds 2 reactions and 7 genes.
The model file names no subsystems; reactions are grouped by the subsystem or pathway that their identifiers have in BiGG, VMH, KEGG or MetaCyc, so a group may be only a fragment of its pathway.

1. ATP:alpha-D-glucose 6-phosphotransferase, EC 2.7.1.1, 2.7.1.2
   ATP + alpha-D-Glucose ⇌ ADP + alpha-D-Glucose 6-phosphate  (cytoplasm)
   Genes: XNR_0395 or XNR_0776 or XNR_0903 or XNR_4447 or XNR_5546 or XNR_5604
   Note: Additional reactions based on new genes from KEGG

2. ATP:D-glucosamine 6-phosphotransferase, EC 2.7.1.1, 2.7.1.8
   ATP + D-Glucosamine ⇌ ADP + D-Glucosamine 6-phosphate  (cytoplasm)
   Genes: XNR_0113
   Note: Additional reactions based on new genes from KEGG

Genes: XNR_0395, XNR_0776, XNR_0903, XNR_4447, XNR_5546, XNR_5604, XNR_0113